The role of DJ-1 in the oxidative stress cell death cascade after stroke
The role of DJ-1 in the oxidative stress cell death cascade after stroke. Paolina Pantcheva, et al. Neural Regen Res. 2014 Aug 1;9(15):1430-1433. PMC4192943, F1

Summarized DJ-1 function for protecting mitochondrial function.Under ischemic condition, cytoplasmic DJ-1 translocated into the mitochondrial inter membrane where the electron transport chain enzymes (complex I–IV and ATP synthase) generate ATP, and protected mitochondria complex I against ROS such as superoxide. DJ-1 dysfunction not only induces the cytochrome c-mediated apoptosis signaling pathway (Osman et al., 2011) but also damages mitochondrial DNA, leading to neurodegenerative diseases (cf. PD). CoQ: Ubiquinone (oxidized form). CoQH2: ubiquinol (reduced form).
